ARPC2: pathway-derived functional interactions
Reactome functional interaction network. Organism: Homo sapiens.

ARPC2 is acted on by [activation, same complex, shared input] ABI1, BRK1, CYFIP2, NCK1, NCKAP1, WASF2, WASL.
ARPC2 is acted on by [activation] ABI2, GAB1, NCK2, PDGFB, PDGFRB, WASF1.
ARPC2 is acted on by [catalysis, same complex, shared input] MYO10.
ARPC2 is functionally linked, without direction, to [same complex, shared input] AAK1, ACTB, ACTG1, ADRB2, AGFG1, AMPH, AP2A1, AP2A2, AP2B1, AP2M1, AP2S1, APOB, AREG, ARRB1, ARRB2, AVP, AVPR2, BAIAP2, BIN1, BTC, CBL, CD3D, CD3G, CD4, CDC42, CFTR, CHRM2, CLTA, CLTB, CLTC, CLTCL1, CTTN, CYFIP1, DAB2, DNAJC6, DNM2, DVL2, EGF, EGFR, EPGN, EPN1, EPN2, EPS15, EPS15L1, EREG, FNBP1, FNBP1L, FZD4, GAK, GAPVD1, GRB2, HBEGF, HEL-S-275, HGS, HIP1, HIP1R, HSPA8, IGF2R, IL7R, ITSN1, KIAA0319, LDLR, LDLRAP1, LRP2, M6PR, MYH2, MYO1C, NCKAP1L, NCKIPSD, NECAP1, OCRL, PACSIN2, PICALM, RAB5A, RAC1, REPS1, REPS2, RPS27A, SCARB2, SGIP1, SH3GL2, SH3KBP1, SLC18A3, SLC2A8, SNX9, STAM, STAM2, STON2, SYNJ1, SYNJ2, SYT1, SYT2, SYT9, TF, TFRC, TGFA, TGOLN2, TRIP10, UBA52, UBB, UBC, VAMP2, VAMP3, VAMP4, VAMP7, VAMP8, VCL, WAS, WIPF1, WIPF2, WIPF3, WNT5A.
ARPC2 is functionally linked, without direction, to [same complex] ACTR2, ACTR3, ARPC1A, ARPC1B, ARPC3, ARPC4, ARPC5.
ARPC2 is functionally linked, without direction, to [shared input] CD247, FCGR1A, FCGR2A, FCGR3A, IGHG1, IGHG2, IGHG3, IGHG4, IGHV, IGHV1-2, IGHV1-46, IGHV1-69, IGHV2-5, IGHV2-70, IGHV3-11, IGHV3-13, IGHV3-23, IGHV3-30, IGHV3-33, IGHV3-48, IGHV3-53, IGHV3-7, IGHV3-9, IGHV4-34, IGHV4-39, IGHV4-59, IGHV7-81, IGKC, IGKV1-12, IGKV1-16, IGKV1-17, IGKV1-33, IGKV1-39, IGKV1-5, IGKV1D-12, IGKV1D-16, IGKV2-29, IGKV2-30, IGKV2D-28, IGKV2D-30, IGKV2D-40, IGKV3-11, IGKV3-15, IGKV3-20, IGKV3D-20, IGKV4-1, IGKV5-2, IGLC1, IGLC2, IGLC3, IGLC6, IGLC7, IGLV, IGLV1-40, IGLV1-44, IGLV1-47, IGLV1-51, IGLV2-11, IGLV2-14, IGLV2-23, IGLV2-8, IGLV3-1, IGLV3-19, IGLV3-21, IGLV3-25, IGLV3-27, IGLV6-57, IGLV7-43, V1-11, V1-13, V1-16, V1-20, V1-3, V1-5, V1-7, V1-9, V2-11, V2-15, V2-17, V2-19, V2-8, V3-2, V3-3, V3-4, V4-1, V4-2, V4-6, V5-1, V5-4, V5-6.